mmu-miR-669o-3p
Mus musculus, miRTarBase

Content: experimentally tested microRNA to target interactions; genes are those of the organism named

Weak evidence from HITS-CLIP, PMID 21258322 (4):
Chmp1b2, Gm7616, Zfp37, Zfp994

Weak evidence from HITS-CLIP, PMID 23597149 (1):
Cry2

Weak evidence from HITS-CLIP, PMID 25083871 (11):
Nat8f2 Sipa1l1 Csde1 Arrdc3 Nat8f4 Kras Rnf11 Wdfy3 Ccdc82 Shh Cd47
